Organism: Homo sapiens
Cofactors: Thiamine pyrophosphate
EC: 1.2.4.1
Copies in the complex: 2

Function
The pyruvate dehydrogenase complex catalyzes the overall conversion of pyruvate to acetyl-CoA and CO(2), and thereby links the glycolytic pathway to the tricarboxylic cycle.

Reactions catalysed
Pyruvic acid => Acetyl-CoA

Enzyme or complex: Pyruvate dehydrogenase E1 component subunit beta, mitochondrial (PDHB, UniProt P11177)